Text mining of the figure suggests these Homo sapiens genes: ATG4B, NLRX1, TXNIP, FUNDC1, NIPSNAP1, ULK1

Caption: The up/down arrows represent an increase/decrease in the expression of the gene during intestinal I/R injury. Arrows of the same color represent the same signaling pathway. I/R ischemia-reperfusion, miRNA microRNA, ATGs autophagy-related genes, LKB1 Liver Kinase B1, AMPK AMP-activated protein kinase, NLRX1 NOD-like receptor X1, FUNDC1 FUN14 domain-containing 1, NIPSNAP 1 and 2 nitrophenylphosphatase domain and non-neuronal SNAP25-like protein homolog 1 and 2, LC3 II Microtubule-associated protein 1 light chain 3 II, SQSTM1/p62 sequestosome 1, GSK-3β Glycogen synthase kinase 3 beta, Nrf2 Nuclear factor (erythroid-derived 2)-like 2, TXNIP Thioredoxin-interacting protein, PRKAA protein kinase AMP-activated catalytic subunit alpha, mTORC1 mechanistic target of rapamycin kinase complex 1, ULK1 Unc-51 Like Autophagy Activating Kinase 1, VPS34 Vacuolar Protein Sorting 34
Paper: Targeting cell death pathways in intestinal ischemia-reperfusion injury: a comprehensive review. Fei Wang, et al. Cell Death Discov. 2024;10(NA). PMC10912430, F6
Pathway figure: Signaling pathways that may be triggered by cellular autophagy during intestinal I/R
